MNXR169887: ATP:3-dehydro-L-erythronate 4-phosphotransferase

Reaction: H(+) + 3-dehydro-4-O-phospho-L-erythronate + ADP = ATP + 3-dehydro-L-erythronate
Mass and charge balanced.
EC numbers: 2.7.1.217 (3-dehydrotetronate 4-kinase)

The same reaction in each source database:
- KEGG R11706 (ATP:3-dehydro-L-erythronate 4-phosphotransferase): ATP + 3-Dehydro-L-erythronate <=> ADP + 3-Dehydro-4-phospho-L-erythronate
- MetaCyc RXN-18595: ATP + 3-dehydro-L-erythronate => ADP + 3-dehydro-4-phospho-L-erythronate + H+
- Rhea 52552: 3-dehydro-L-erythronate + ATP = 3-dehydro-4-O-phospho-L-erythronate + ADP + H(+)
- ModelSEED rxn46865: ATP + (2S)-2,4-dihydroxy-3-oxobutanoate = ADP + H+ + (2S)-2-hydroxy-3-oxo-4-(phosphonatooxy)butanoate
